Regulator: PRDM1
Type: protein
Organism: Homo sapiens
Identifier: O75626
Protein name: PR domain zinc finger protein 1

Targets:
- PRDM1 up-regulates Pluripotency (phenotype) (indirect). PMID 31583686
- PRDM1 represses the expression of CCL2 by transcriptional regulation. PMID 19915049
- PRDM1 represses the expression of CIITA by transcriptional regulation (indirect). PMID 12626569
- PRDM1 represses the expression of FCER2 by transcriptional regulation (indirect). PMID 11342629
- PRDM1 represses the expression of MYC by transcriptional regulation. PMID 12032779, PMID 12626569
- PRDM1 down-regulates the quantity of PAX5 by transcriptional regulation. PMID 12052884
- PRDM1 represses the expression of PAX5 by transcriptional regulation (indirect). PMID 12052884